RHEA:18501: Delta(24(24(1)))-sterol reductase

Enzyme classification: EC 1.3.1.71, Delta(24(24(1)))-sterol reductase
Equation: ergosterol + NADP(+) = ergosta-5,7,22,24(28)-tetraen-3beta-ol + NADPH + H(+)
Left side:
- ergosterol: CHEBI:16933; formula C28H44O, charge 0; SMILES CC(C)[C@@H](C)/C=C/[C@@H](C)[C@H]1CC[C@H]2C3=CC=C4C[C@@H](O)CC[C@]4(C)[C@H]3CC[C@]12C
- NADP(+) [NADP(3−)]: CHEBI:58349; formula C21H25N7O17P3, charge -3; SMILES NC(=O)c1ccc[n+]([C@@H]2O[C@H](COP(=O)([O-])OP(=O)([O-])OC[C@H]3O[C@@H](n4cnc5c(N)ncnc54)[C@H](OP(=O)([O-])[O-])[C@@H]3O)[C@@H](O)[C@H]2O)c1
Right side:
- ergosta-5,7,22,24(28)-tetraen-3beta-ol [ergosta-5,7,22,24(28)-tetraen-3β-ol]: CHEBI:18249; formula C28H42O, charge 0; SMILES C=C(/C=C/[C@@H](C)[C@H]1CC[C@H]2C3=CC=C4C[C@@H](O)CC[C@]4(C)[C@H]3CC[C@]12C)C(C)C
- NADPH [NADPH(4−)]: CHEBI:57783; formula C21H26N7O17P3, charge -4; SMILES NC(=O)C1=CN([C@@H]2O[C@H](COP(=O)([O-])OP(=O)([O-])OC[C@H]3O[C@@H](n4cnc5c(N)ncnc54)[C@H](OP(=O)([O-])[O-])[C@@H]3O)[C@@H](O)[C@H]2O)C=CC1
- H(+) [hydron]: CHEBI:15378; formula H, charge 1; SMILES [H+]
Reaction SMILES (left to right): [H][C@@]12CC[C@]([H])([C@H](C)/C=C/[C@H](C)C(C)C)[C@@]1(C)CC[C@@]1([H])/C2=C\C=C2\C[C@@H](O)CC[C@@]21C.NC(=O)C1=CC=C[N+]([C@@H]2O[C@H](COP(=O)([O-])OP(=O)([O-])OC[C@H]3O[C@@H](N4C=NC5=C4N=CN=C5N)[C@H](OP(=O)([O-])[O-])[C@@H]3O)[C@@H](O)[C@H]2O)=C1>>[H][C@@]12CC[C@]([H])([C@H](C)/C=C/C(=C)C(C)C)[C@@]1(C)CC[C@@]1([H])/C2=C\C=C2\C[C@@H](O)CC[C@@]21C.NC(=O)C1=CN([C@@H]2O[C@H](COP(=O)([O-])OP(=O)([O-])OC[C@H]3O[C@@H](N4C=NC5=C4N=CN=C5N)[C@H](OP(=O)([O-])[O-])[C@@H]3O)[C@@H](O)[C@H]2O)C=CC1.[H+]
Status: approved, chemically balanced.
Gene Ontology function: GO:0000246 Delta24(24-1) sterol reductase activity
Cross-references: MetaCyc 1.3.1.71-RXN; KEGG R05641

Enzymes curated in Swiss-Prot (6 proteins, 5 organisms):
- Saccharomyces cerevisiae (strain ATCC 204508 / S288c) (Baker's yeast): ERG4, Delta(24(24(1)))-sterol reductase ERG4 (P25340; physiological direction right-to-left; experimental; PMID:10722850)
- Aspergillus fumigatus (strain ATCC MYA-4609 / CBS 101355 / FGSC A1100 / Af293) (Neosartorya fumigata): erg4B, Delta(24(24(1)))-sterol reductase erg4B (Q4WJ59; physiological direction right-to-left; curator inference; PMID:27986720); erg4A, Delta(24(24(1)))-sterol reductase erg4A (Q4WW43; physiological direction right-to-left; curator inference; PMID:27986720)
- Candida albicans (strain SC5314 / ATCC MYA-2876) (Yeast): ERG4, Delta(24(24(1)))-sterol reductase (A0A1D8PJ25; physiological direction right-to-left; by similarity)
- Gibberella zeae (strain ATCC MYA-4620 / CBS 123657 / FGSC 9075 / NRRL 31084 / PH-1) (Wheat head blight fungus) (Fusarium graminearum): ERG4, Delta(24(24(1)))-sterol reductase (I1RZZ3; physiological direction right-to-left; curator inference; PMID:22947191)
- Schizosaccharomyces pombe (strain 972 / ATCC 24843) (Fission yeast): sts1, Delta(24(24(1)))-sterol reductase (P36209; physiological direction right-to-left; curator inference; PMID:8125337)

Literature: PMID:8125337, PMID:10722850, PMID:14922
